Petroleum
Oncorhynchus mykiss, Comparative Toxicogenomics Database, MeSH D010578

Petroleum results in increased expression of mRNA:
- ABCC2, AR-BETA, GGT5B, IL10, IL6, IL-8, NR1H3, NR3C1, PGR, SOD1 (PMID 33031985)
- CYP1A3, GSTP1 (PMID 20821661)

Petroleum results in decreased expression of mRNA:
- ALPL, CASP8 (PMID 33031985)
- ARNT (PMID 30012402)

Petroleum results in increased expression of protein:
- CYP1A (PMID 30012402)

Interactions in context:
- Chlorpyrifos inhibits the reaction [Petroleum results in increased expression of AR-BETA mRNA] (PMID 33031985)
- [Petroleum co-treated with corexit 9500] results in increased activity of CYP1A1 protein (PMID 16678214)

Effects on cell and tissue processes:
- [Petroleum results in increased negative regulation of hydrolase activity] which results in decreased carboxylic ester hydrolase activity, in Liver (PMID 30012402)
- Petroleum results in increased negative regulation of hydrolase activity, in Liver (PMID 30012402)
